Translocase of inner mitochondrial membrane 13 (gene TIMM13, UniProt A1A4M0, BMDBP01045)

Organism: Bos taurus
Type: enzyme
General function: Involved in zinc ion binding

Associated metabolites:
Zinc